# Rhoeadine
KEGG compound C09619

Properties
  Formula: C21H21NO6
  Exact mass: 383.1369
  Mol weight: 383.39

Cross-references
  CAS: 2718-25-4
  PubChem: 11810
  ChEBI: 8836
  KNApSAcK: C00001911
  J-GLOBAL: J7.900F
